Drug: Dihydralazine (INN)
KEGG drug D07170

Properties
- Formula: C8H10N6
- Exact mass: 190.0967
- Mol weight: 190.21

Efficacy
- Antihypertensive

Class
- Cardiovascular agent
- DG02046  Hydrazinophthalazine derivative

Classification
- Anatomical Therapeutic Chemical (ATC) classification > C CARDIOVASCULAR SYSTEM > C02 ANTIHYPERTENSIVES > C02D ARTERIOLAR SMOOTH MUSCLE, AGENTS ACTING ON > C02DB Hydrazinophthalazine derivatives > C02DB01 Dihydralazine
- Drug groups > Cardiovascular agent > DG02046  Hydrazinophthalazine derivative > DG00260  Dihydralazine

Comment
- Hydrazinophthalazine derivative
- ATC code: C02DB01
- Chemical structure group: DG00260

Cross-references
- CAS: 484-23-1
- PubChem: 51091509
- LigandBox: D07170
- NIKKAJI: J5.994C
